Data on one enzyme class from the literature (BRENDA) (part 1 of 5)
Reaction: (R,R)-butane-2,3-diol + NAD+ = (R)-acetoin + NADH + H+

Natural substrates and products:
- (2R,3R)-butane-2,3-diol + NAD+ -> (3R)-acetoin + NADH + H+; Klebsiella pneumoniae, Klebsiella pneumoniae ATCC 25955 [Wang 2014]
- (2R,3R)-butane-2,3-diol + NAD+ <=> (3R)-acetoin + NADH + H+; Bacillus thuringiensis serovar kurstaki, Bacillus thuringiensis serovar kurstaki ACCC 10066, Alkalihalobacillus clausii, Alkalihalobacillus clausii DSM 8716T [Gong 2019, Muschallik 2020]
- (2R,3R)-butane-2,3-diol + NAD+ <=> (3R,3S)-acetoin + NADH + H+ (Paenibacillus polymyxa ATCC 12321 has the ability to form almost exclusively the R isomer of 2,3-BDL (over 98%) when grown under anaerobic conditions); Paenibacillus polymyxa, Paenibacillus polymyxa ATCC 12321 [Yu 2011]
- (2R,3R)-butane-2,3-diol + NAD+ <=> (3R,3S)-acetoin + NADH + H+ (preferred substrate); Mycobacterium sp. [Takeda 2011]
- (2R,3R)-butane-2,3-diol + NAD+ <=> (R)-acetoin + NADH + H+; Bacillus licheniformis, Bacillus licheniformis MW3, Rhodococcus erythropolis [Ge 2016, Yu 2015]
- (2R,3S)-butane-2,3-diol + NAD+ -> (3R)-acetoin + NADH + H+; Pseudomonas aeruginosa, Pseudomonas aeruginosa ATCC 15692, Pseudomonas aeruginosa 1C, Pseudomonas aeruginosa PRS 101, Pseudomonas aeruginosa DSM 22644, Pseudomonas aeruginosa CIP 104116, Pseudomonas aeruginosa LMG 12228, Pseudomonas aeruginosa JCM 14847 [Liu 2018]
- (2R,3S)-butane-2,3-diol + NAD+ <=> (3R)-acetoin + NADH + H+; Bacillus thuringiensis serovar kurstaki, Bacillus thuringiensis serovar kurstaki ACCC 10066 [Gong 2019]
- (2S)-acetoin + NADH + H+ -> (2S,3S)-butane-2,3-diol + NAD+ (the enzyme is not absolutely specific for (S)-acetoin, though this is the preferred substrate); Corynebacterium glutamicum, Corynebacterium glutamicum ATCC 13032 [Rados 2016]
- (2S,3S)-butane-2,3-diol + NAD+ -> (2S)-acetoin + NADH + H+; Corynebacterium glutamicum, Corynebacterium glutamicum ATCC 13032 [Rados 2016]
- (R)-acetoin + NADH + H+ <=> (2R,3R)-butane-2,3-diol + NAD+; Bacillus licheniformis, Bacillus licheniformis MW3 [Ge 2016]
- (R)-acetoin + NADH + H+ <=> (2R,3R)-butane-2,3-diol + NAD+ (the activity of (R)-acetoin reduction is 7.7times higher than that of (2R,3R)-butane-2,3-diol oxidation at pH 7.0); Rhodococcus erythropolis, Rhodococcus erythropolis WZ010 [Yu 2015]
- (R)-acetoin + NADH + H+ <=> (R,R)-butane-2,3-diol + NAD+; Bacillus licheniformis, Bacillus subtilis, Serratia marcescens, Bacillus subtilis 168, Serratia marcescens MG1, Saccharomyces uvarum, Saccharomyces uvarum WY1 [Cui 2014, Bai 2015, Li 2017]
- (R)-acetoin + NADH + H+ <=> (R,R)-butane-2,3-diol + NAD+ (high level production of (R,R)-butane-2,3-diol); Paenibacillus polymyxa, Paenibacillus polymyxa DSM 365 [Schilling 2020]
- (R,R)-butane-2,3-diol + NAD+ -> (R)-acetoin + NADH + H+; Weizmannia coagulans, Weizmannia coagulans 2-6, Bacillus subtilis, Bacillus subtilis WN1038, Paenibacillus brasilensis, Paenibacillus brasilensis PB24, Saccharomyces cerevisiae, Saccharomyces cerevisiae YBA_08 [Miao 2013, de Oliveira 2016, Dias 2018, Kuang 2020]
- (R,R)-butane-2,3-diol + NAD+ -> (R)-acetoin + NADH + H+ (preferred substrate, 100% activity); Bacillus sp. (in: Bacteria), Bacillus sp. (in: Bacteria) BRC1 [Kang 2015]
- (R,R)-butane-2,3-diol + NAD+ <=> (R)-acetoin + NADH + H+; Klebsiella oxytoca, Klebsiella oxytoca ME-303, Bacillus licheniformis, Bacillus subtilis, Serratia marcescens, Bacillus subtilis 168, Serratia marcescens MG1, Pseudomonas aeruginosa, Pseudomonas aeruginosa ATCC 15692, Pseudomonas aeruginosa 1C, Pseudomonas aeruginosa PRS 101, Pseudomonas aeruginosa DSM 22644, Pseudomonas aeruginosa CIP 104116, Pseudomonas aeruginosa LMG 12228, Pseudomonas aeruginosa JCM 14847, Bacillus amyloliquefaciens, Bacillus amyloliquefaciens UCMB5033, Bacillus subtilis subsp. subtilis, Bacillus subtilis subsp. subtilis 168, Bacillus subtilis BS168D [Ji 2008, Cui 2014, Bai 2015, Hao 2014, Liu 2018, Yamada 2017, Zhang 2019, Zhang 2017]
- (R,R)-butane-2,3-diol + NAD+ <=> (R)-acetoin + NADH + H+ (effects of growth substrate on enzyme activity in vivo, overview); Enterococcus faecium, Enterococcus durans, Enterococcus durans Ov 421, Enterococcus faecium ET C9 [Cabral 2007]
- 2-hydroxyacetophenone + NADH + H+ -> (R)-1-phenyl-1,2-ethanediol + NAD+; Bacillus subtilis subsp. subtilis, Bacillus subtilis subsp. subtilis 168 [Cui 2017]
- diacetyl + NADH + H+ => (3S)-acetoin + NAD+; Bacillus subtilis, Bacillus subtilis 168 [Hao 2014]
- rac-1,2-propanediol + NAD+ -> hydroxyacetone + NADH + H+; Mycobacterium sp. [Takeda 2011]

Substrates and products:
- 3S)-2,3-butanediol, (3R/3S)-acetoin, glycerol, sorbitol or xylitol are no substrates; Saccharomyces cerevisiae [Gonzalez 2000]
- an enantiocomplementary carbonyl reductase, 2,3-butanediol dehydrogenase (BDHA) from Bacillus subtilis is discovered to convert 2-hydroxyacetophenone (2-HAP) to (R)-1-phenyl-1,2-ethanediol ((R)-PED) with excellent stereochemical selectivity. No activity with NADPH; Bacillus subtilis subsp. subtilis, Bacillus subtilis subsp. subtilis 168 [Cui 2017]
- enzyme Bdh1p exhibits (2R,3R)-2,3-butanediol dehydrogenase activity, but Bdh1p also exhibit reductive activities towards lignocellulosic aldehyde inhibitors, such as acetaldehyde, glycolaldehyde, and furfural. No activity for glycolaldehyde or hexaldehyde with NADPH. Propionaldehyde is a poor substrate, no activity with glutaraldehyde; Saccharomyces cerevisiae, Saccharomyces cerevisiae YBA_08 [Kuang 2020]
- enzyme Bdh1p exhibits (2R,3R)-2,3-butanediol dehydrogenase activity, but Bdh2p also exhibit reductive activities towards lignocellulosic aldehyde inhibitors, such as acetaldehyde, glycolaldehyde, and furfural. No activity for furfural, propionaldehyde, or hexaldehyde with NADPH. Glutaraldehyde is a poor substrate; Saccharomyces cerevisiae, Saccharomyces cerevisiae YBA_08 [Kuang 2020]
- enzyme BtBDH is active with meso-2,3-butanediol and (2R,3R)-2,3-butanediol, whereas no activity is observed with (2S,3S)-2,3-butanediol. BtBDH shows similar oxidative activity toward meso-2,3-butanediol and (2R,3R)-2,3-butanediol, and it exhibits a 3fold higher reduction activity toward acetoin compared to diacetyl; Bacillus thuringiensis serovar kurstaki, Bacillus thuringiensis serovar kurstaki ACCC 10066 [Gong 2019]
- enzyme is a strictly NADPH-dependent primary-secondary alcohol dehydrogenase able to reduce acetoin to 2,3-butanediol. The enzyme accepts a range of 2-, 3-, and 4-carbon substrates, including the nonphysiological ketones acetone and butanone; Clostridium autoethanogenum [Koepke 2014]
- no activity with (2S,3S)-2,3-butane-2,3-diol, but the (2R,3R)-2,3-butanediol dehydrogenase is also active with meso-2,3-butanediol. No activity with 2-butanol, 1,3-butanediol, 1,2-pentanediol, 1,3-propanediol, and glycerol in the oxidation reaction. And no activity with 2,4-pentanedione, butanone, 2,5-hexanedione, n-butanal and 1,3-dihydroxypropanone in the reduction reaction. Substrate specificity, overview. (2R,3R)-2,3-BDH reduces diacetyl into (3R)-acetoin and (2R,3R)-2,3-BD, while racemic acetoin is reduced into (2R,3R)-2,3-BD and meso-2,3-BD; Pseudomonas aeruginosa, Pseudomonas aeruginosa ATCC 15692, Pseudomonas aeruginosa 1C, Pseudomonas aeruginosa PRS 101, Pseudomonas aeruginosa DSM 22644, Pseudomonas aeruginosa CIP 104116, Pseudomonas aeruginosa LMG 12228, Pseudomonas aeruginosa JCM 14847 [Liu 2018]
- no activity with (2S,3S)-butane-2,3-diol or diacetyl; Klebsiella pneumoniae, Klebsiella pneumoniae ATCC 25955 [Wang 2014]
- no activity with (S,S)-butane-2,3-diol; Bacillus sp. (in: Bacteria), Bacillus sp. (in: Bacteria) BRC1 [Kang 2015]
- no activity with acetoin plus NAD+ or (2S,3S)-butane-2,3-diol witrh NAD+, or (S)-1-phenyl-1,2-ethanediol plus NAD+. 5% or less activity with 2-butanol, ethyl lactate, isopropanol, 1-butanol, cyclohexanol, 2-pentanol, 2-octanol, acetophenone, and 4-hydroxy-2-butanone; Rhodococcus erythropolis, Rhodococcus erythropolis WZ010 [Yu 2015]
- no activity with meso-butane-2,3-diol, glycerol, glycerol-3-phosphate, 1,3-dihydroxyacetone, dihydroxyacetonephosphate, glyceraldehyde-3-phosphate, 2-butanol, and 1,3-butanediol; Bacillus licheniformis, Bacillus licheniformis MW3 [Ge 2016]
- production of R,R- and meso-2,3-BDO by Paenibacillus brasilensis strain PB24 grown in the modified YEPD medium, pH 6.3, 32°C, up to 72 h; Paenibacillus brasilensis, Paenibacillus brasilensis PB24 [Dias 2018]
- substrate specificity analysis, overview. Enzyme BcBDH catalyzes the selective asymmetric reduction of prochiral 1,2-diketones to the corresponding HK and, in some cases, the reduction of the same to the corresponding 1,2-diols. Aliphatic diketones, like 2,3-pentanedione, 2,3-hexanedione, 5-methyl-2,3-hexanedione, 3,4-hexanedione, and 2,3-heptanedione are well transformed. In addition, surprisingly alkyl phenyl dicarbonyls, like 2-hydroxy-1-phenylpropan-1-one and phenylglyoxal are accepted, whereas their derivatives with two phenyl groups are not substrates. The biocatalytic reduction of 5-methyl-2,3-hexanedione to mainly 5-methyl-3-hydroxy-2-hexanone with only small amounts of 5-methyl-2-hydroxy-3-hexanone within an enzyme membrane reactor is demonstrated. Stereoselectivity and conversion is analyzed by carrying out the reduction reaction of selected diketones and alpha-hydroxyketones; Alkalihalobacillus clausii, Alkalihalobacillus clausii DSM 8716T [Muschallik 2020]
- substrate specificity, overview. No or poor activity with ethanol, ethylene glycol, diethylene glycol, 1-propanol, 2-propanol, 1,3-propanediol, glycerol, dipropylene glycol, 1-butanol, 1,4-butanediol, 1,2,4-butanetriol, (2S,3S)-butane-2,3-diol, 1,5-pentanediol, 2,4-pentanediol, 3-methyl-1,5-pentandiol, and 1,2,6-hexantriol; Mycobacterium sp. [Takeda 2011]
- the enzyme is also active in reduction reaction with diacetyl (91% compared to (2R,3S)-acetoin) and glyceraldehyde-3-phosphate (12% compared to (2R,3S)-acetoin), cf. EC 1.1.1.303 and EC 1.1.1.8, respectively, but not with dihydroxyacetone phosphate. It shows low activity in oxidation reaction with ethanol, n-propanol, n-butanol, 1,3-propanediol, and 1,5-pentanediol; Paenibacillus polymyxa, Paenibacillus polymyxa ATCC 12321 [Yu 2011]
- the purified enzyme glycerol dehydrogenase, GDH EC 1.1.1.6, also catalyzes the interconversion of (3S)-acetoin/meso-2,3-butanediol and (3R)-acetoin/(2R,3R)-2,3-butanediol. (2S,3S)-2,3-Butanediol is not a substrate for the GDH at all. Also no activity with 1-propanol, 1-butanol, isopentanol, ethylene glycol, ethanol, and (3S/3R)-acetoin in the oxidation reaction, and poor activity with formaldehyde in the reduction reaction; Serratia marcescens, Serratia marcescens H30 [Zhang 2014]
- (2R,3R)-2,3-butanediol + NAD+ <=> (3R)-acetoin + NADH; Saccharomyces cerevisiae [Gonzalez 2001, Gonzalez 2000, Gonzalez 2010]
- (2R,3R)-2,3-butanediol + NADP+ <=> (R)-acetoin + NADPH + H+ (no detectable activity with (2S,3S)-2,3-butanediol); Clostridium autoethanogenum [Koepke 2014]
- (2R,3R)-butane-2,3-diol + NAD+ -> ? (69.5% activity compared to (2R,3R)-butane-2,3-diol); Rhodococcus erythropolis [Yu 2015]
- (2R,3R)-butane-2,3-diol + NAD+ <=> (3R,3S)-acetoin + NADH + H+; Paenibacillus polymyxa, Paenibacillus polymyxa ZJ-9 [Gao 2013]
- (2R,3R)-butane-2,3-diol + NAD+ <=> (3R,3S)-acetoin + NADH + H+ (preferred substrate, very low activity with the (S)-enantiomer); Mycobacterium sp. [Takeda 2011]
- (2R,3R)-butane-2,3-diol + NAD+ <=> (3R,3S)-acetoin + NADH + H+ (sole product in the reduction reaction, preferred substrate in the oxidation reaction; product: preferred substrate in the reduction reaction); Paenibacillus polymyxa, Paenibacillus polymyxa ATCC 12321 [Yu 2011]
- (2R,3S)-butane-2,3-diol + NAD+ -> (3R)-acetoin + NADH + H+ (stereoselective interconversion); Pseudomonas aeruginosa, Pseudomonas aeruginosa ATCC 15692, Pseudomonas aeruginosa 1C, Pseudomonas aeruginosa PRS 101, Pseudomonas aeruginosa DSM 22644, Pseudomonas aeruginosa CIP 104116, Pseudomonas aeruginosa LMG 12228, Pseudomonas aeruginosa JCM 14847 [Liu 2018]
- (2R,3S)-butane-2,3-diol + NAD+ <=> (3R)-acetoin + NADH + H+ (slightly preferred substrate); Bacillus thuringiensis serovar kurstaki, Bacillus thuringiensis serovar kurstaki ACCC 10066 [Gong 2019]
- (2S,3S)-butane-2,3-diol + NAD+ -> (2S)-acetoin + NADH + H+ (very low activity); Bacillus licheniformis, Bacillus licheniformis MW3 [Ge 2016]
- (3R)-acetoin + NADH + H+ -> (2R,3R)-butane-2,3-diol + NAD+; Saccharomyces cerevisiae [Ehsani 2009a]
- (3R,3S)-acetoin + NADH <=> (2R,3R)-2,3-butanediol + meso-2,3-butanediol + NAD+; Saccharomyces cerevisiae [Gonzalez 2001, Gonzalez 2000]
- (3R,3S)-acetoin + NADH <=> (2R,3R)-2,3-butanediol + meso-2,3-butanediol + NAD+ (the enzyme shows lower Km value and higher catalytic efficiency for (3S/3R)-acetoin in comparison to those for (2R,3R)-2,3-butanediol and meso-2,3-butanediol, the reduction reaction is preferred, low activity with (2R,3R)-2,3-butanediol); Serratia marcescens, Serratia marcescens H30 [Zhang 2014]
- (3R,3S)-butane-2,3-diol + NAD+ -> (3R,3S)-acetoin + NADH + H+; Klebsiella pneumoniae, Klebsiella pneumoniae ATCC 25955 [Wang 2014]
- (3S)-acetoin + NADH + H+ -> (2R,3S)-butane-2,3-diol + NAD+; Saccharomyces cerevisiae [Ehsani 2009a]
- (R)-1,2-propanediol + NAD+ -> hydroxyacetone + NADH + H+ (73% activity compared to (2R,3R)-butane-2,3-diol in the oxidation reaction, very low activity with the (S)-enantiomer); Mycobacterium sp. [Takeda 2011]
- (R)-1-phenyl-1,2-ethanediol + NAD+ -> ? (32.2% activity compared to (2R,3R)-butane-2,3-diol); Rhodococcus erythropolis [Yu 2015]
- (R)-acetoin + NADH + H+ -> (2R,3R)-butane-2,3-diol + NAD+; Saccharomyces cerevisiae [Ehsani 2009b]
- (R)-acetoin + NADH + H+ <=> (R,R)-butane-2,3-diol + NAD+; Paenibacillus polymyxa, Paenibacillus polymyxa DSM 365 [Schilling 2020]
- (R)-acetoin + NADH + H+ <=> (R,R)-butane-2,3-diol + NAD+ (low activity); Corynebacterium glutamicum, Corynebacterium glutamicum ATCC 13032 [Rados 2016]
- (R)-acetoin + NADPH + H+ -> (2R,3R)-2,3-butanediol + NAD+; Clostridium autoethanogenum [Maddock 2015]
- (R)-acetoin + NADPH + H+ -> (2R,3R)-butane-2,3-diol + NADP+ (wild type enzyme does not use NADPH as coenzyme); Saccharomyces cerevisiae [Ehsani 2009b]
- (R,R)-butane-2,3-diol + NAD+ <=> (3R)-acetoin + NADH + H+ (stereoselective interconversion); Pseudomonas aeruginosa, Pseudomonas aeruginosa ATCC 15692, Pseudomonas aeruginosa 1C, Pseudomonas aeruginosa PRS 101, Pseudomonas aeruginosa DSM 22644, Pseudomonas aeruginosa CIP 104116, Pseudomonas aeruginosa LMG 12228, Pseudomonas aeruginosa JCM 14847 [Liu 2018]
- (R,R)-butane-2,3-diol + NAD+ <=> (R)-acetoin + NADH + H+; Enterococcus faecium, Enterococcus durans, Enterococcus durans Ov 421, Enterococcus faecium ET C9, Corynebacterium glutamicum, Corynebacterium glutamicum ATCC 13032 [Cabral 2007, Rados 2016]
- (R,S)-3-hydroxy-2-pentanone + NADH <=> 2,3-pentanediol + NAD+; Saccharomyces cerevisiae [Heidlas 1990]
- (R,S)-4-hydroxy-3-pentanone + NADH <=> 2,3-pentanediol + NAD+; Saccharomyces cerevisiae [Heidlas 1990]
- 1,2-butanediol + NAD+ -> ?; Saccharomyces cerevisiae [Heidlas 1990]
- 1,2-hexanediol + NAD+ -> ? + NADH + H+ (50% activity compared to (2R,3R)-butane-2,3-diol in the oxidation reaction); Mycobacterium sp. [Takeda 2011]
- 1,2-pentandiol + NAD+ <=> ? + NADH + H+; Paenibacillus polymyxa [Yu 2011]
- 1,2-pentanediol + NAD+ -> ? + NADH + H+ (74% activity compared to (2R,3R)-butane-2,3-diol in the oxidation reaction); Mycobacterium sp. [Takeda 2011]
- 1,2-propandiol + NAD+ <=> ? + NADH + H+; Paenibacillus polymyxa [Yu 2011]
- 1,2-propanediol + NAD+ -> ?; Saccharomyces cerevisiae [Heidlas 1990]
- 1,2-propanediol + NAD+ <=> ?; Paenibacillus polymyxa [Höhn-Bentz 1978]
- 1,3-dihydroxyacetone + NADH + H+ -> ? (low activity); Bacillus licheniformis [Ge 2016]
- 1,4-butanediol + NAD+ <=> ? (low activity); Serratia marcescens, Serratia marcescens H30 [Zhang 2014]
- 1-hydroxy-2-butanone + NADH + H+ -> ? (low activity); Bacillus licheniformis [Ge 2016]
- 1-hydroxy-2-butanone + NADH + H+ -> ? + NAD+; Pseudomonas aeruginosa [Liu 2018]
- 1-hydroxy-2-butanone + NADH -> ?; Saccharomyces cerevisiae [Heidlas 1990]
- 1-hydroxy-2-propanone + NADH + H+ <=> propane-1,2-diol + NAD+; Saccharomyces cerevisiae [Gonzalez 2001]
- 2,2,2-trifluoroacetophenone + NADH + H+ -> ? (28% activity compared to (R)-acetoin); Rhodococcus erythropolis, Rhodococcus erythropolis WZ010 [Yu 2015]
- 2,3-butanediol + NAD+ -> acetoin + NADH (2,3-butanediol without specification of stereochemistry); Paracoccus denitrificans [Nokhal 1986]
- 2,3-butanediol + NAD+ -> acetoin + NADH (D(-)-2,3-butandiol); Pseudomonas sp., Bacillus sp. (in: Bacteria), Micrococcus sp., Enterobacter sp., Brevibacillus sp. [Sadaharu 1983]
- 2,3-butanediol + NAD+ <=> acetoin + NADH; Lactococcus lactis, Klebsiella aerogenes [Crow 1990, Carballo 1991]
- 2,3-butanediol + NAD+ <=> acetoin + NADH (2,3-butanediol without specification of stereochemistry); Saccharomyces cerevisiae [Heidlas 1990]
- 2,3-butanediol + NAD+ <=> acetoin + NADH (D(-)-2,3-butandiol); Bacillus subtilis, Paenibacillus polymyxa, Aeromonas hydrophila, Gluconobacter oxydans [Höhn-Bentz 1978]
- 2,3-butanediol + NAD+ <=> acetoin + NADH (oxidation occurs selectively at the (R)-center of 2,3-butanediol); Saccharomyces cerevisiae [Heidlas 1990]
- 2,3-butanediol + NAD+ <=> acetoin + NADH + H+; Pyrococcus furiosus [Machielsen 2006]
- 2,3-hexanedione + NADH + H+ <=> (3R)-3-hydroxy-2-hexanone + NAD+ (small amounts of (2R)-2-hydroxy-3-hexanone are produced as by-product); Alkalihalobacillus clausii, Alkalihalobacillus clausii DSM 8716T [Muschallik 2020]
- 2,3-pentandione + NADH + H+ -> ? + NAD+; Pseudomonas aeruginosa [Liu 2018]
- 2,3-pentanediol + NAD+ -> 4-hydroxy-3-pentanone + 3-hydroxy-2-pentanone + NADH; Saccharomyces cerevisiae [Gonzalez 2000]
- 2,3-pentanediol + NAD+ <=> 4-hydroxy-3-pentanone + 3-hydroxy-2-pentanone + NADH (racemate); Saccharomyces cerevisiae [Heidlas 1990]
- 2,3-pentanediol + NAD+ <=> ?; Klebsiella aerogenes [Carballo 1991]
- 2,3-pentanedione + NADH + H+ <=> 3-hydroxy-2-pentanone + NAD+ (small amounts of 2,3-pentanediol are produced as by-product); Alkalihalobacillus clausii, Alkalihalobacillus clausii DSM 8716T [Muschallik 2020]
- 2-butanone + NADP+ -> 2-butanol + NADPH + H+; Clostridium autoethanogenum [Maddock 2015]
- 2-hydroxyacetophenone + NADH + H+ -> (R)-1-phenyl-1,2-ethanediol + NAD+ (over 99% enantiomeric excess); Bacillus subtilis subsp. subtilis, Bacillus subtilis subsp. subtilis 168 [Cui 2017]
- 2-hydroxyacetophenone + NADH + H+ -> ? (8.7% activity compared to (R)-acetoin); Rhodococcus erythropolis [Yu 2015]
- 2-octanone + NADH + H+ -> ? (9.3% activity compared to (R)-acetoin); Rhodococcus erythropolis [Yu 2015]
- 2-pentanone + NADH + H+ -> (S)-2-pentanol + NAD+; Pyrococcus furiosus [Machielsen 2006]
- 2-propanol + NAD+ <=> 2-propanone + NADH + H+; Paenibacillus polymyxa, Paenibacillus polymyxa ATCC 12321 [Yu 2011]
- 3,4-hexanedione + 2 NADH + 2 H+ <=> (3R,4R)-3,4-hexanediol + 2 NAD+; Alkalihalobacillus clausii [Muschallik 2020]
- 3-methyl-2-butenal + NADH + H+ -> ? (16.7% activity compared to (R)-acetoin); Rhodococcus erythropolis [Yu 2015]
- 5-methyl-2,3-hexanedione + NADH + H+ <=> (3R)-5-methyl-3-hydroxy-2-hexanone + NAD+ (small amounts of 5-methyl-2-hydroxy-3-hexanone and traces of (3S)-5-methyl-3-hydroxy-2-hexanone are produced as by-products); Alkalihalobacillus clausii, Alkalihalobacillus clausii DSM 8716T [Muschallik 2020]
- acetaldehyde + NADH + H+ -> ethanol + NAD+; Saccharomyces cerevisiae, Saccharomyces cerevisiae YBA_08 [Kuang 2020]
- acetaldehyde + NADPH + H+ -> ethanol + NADP+; Clostridium autoethanogenum, Saccharomyces cerevisiae, Saccharomyces cerevisiae YBA_08 [Koepke 2014, Kuang 2020]
- acetoin + 2 NADPH + 2 H+ <=> (2R,3R)-2,3-butanediol + meso-2,3-butanediol + 2 NADP+; Clostridium autoethanogenum [Koepke 2014]
- acetoin + NAD+ <=> diacetyl + NADH (18% of the activity with 2,3-butanediol, in the reverse reaction 150% of the activity with acetoin); Pyrococcus furiosus [Machielsen 2006]
- acetoin + NADH + H+ -> (R,R)-butanediol + NAD+; Escherichia coli, Escherichia coli BW25113 [Liang 2017]
- acetoin + NADH + H+ <=> 2,3-butanediol + NAD+; Bacillus subtilis, Paenibacillus polymyxa, Aeromonas hydrophila, Gluconobacter oxydans, Saccharomyces cerevisiae, Klebsiella aerogenes [Höhn-Bentz 1978, Heidlas 1990, Carballo 1991]
- acetoin + NADH + H+ <=> 2,3-butanediol + NAD+ (product: enzyme 1, only meso-2,3-butanediol is formed, enzyme 2 gives mixture of meso- and optical isomers); Lactococcus lactis [Crow 1990]
- acetoin + NADH <=> 2,3-butanediol + NAD+; Bacillus subtilis [Nicholson 2008]
- acetoin + NADPH + H+ -> (R,R)-butanediol + NADP+; Escherichia coli, Escherichia coli BW25113 [Liang 2017]
- acetone + NADPH + H+ -> propan-2-ol + NADP+; Clostridium autoethanogenum [Koepke 2014, Maddock 2015]
- butane-1,2-diol + NAD+ -> ? (76.6% activity compared to (R,R)-butane-2,3-diol); Bacillus sp. (in: Bacteria), Bacillus sp. (in: Bacteria) BRC1 [Kang 2015]

Enzyme: EC 1.1.1.4: (R,R)-butanediol dehydrogenase.
Class: Oxidoreductases > Acting on the CH-OH group of donors > With NAD+ or NADP+ as acceptor
Synonyms: (2R,3R)-2,3-BDH, (2R,3R)-2,3-butanediol dehydrogenase, (R)-2,3-butanediol dehydrogenase, (R)-diacetyl reductase, (R,R)-butane-2,3-diol dehydrogenase, 1-amino-2-propanol dehydrogenase, 1-amino-2-propanol oxidoreductase, 2,3-BDH/AR, 2,3-butanediol dehydrogenase, 2,3-butanediol dehydrogenase/acetoin reductase, 2R,3R-2,3-BD dehydrogenase, 2R-3R-BDH, acetoin reductase, acetoin/diacetyl reductase, ADH-9, aminopropanol oxidoreductase, AR/BDH, BaBdhA, BcBDH, BDH, BDH1, Bdh1p, BDH2, Bdh2p, BDH99::67, BdhA, BtBDH, ButA, butanediol dehydrogenase, ButB, butylene glycol dehydrogenase, butyleneglycol dehydrogenase, D-(-)-butanediol dehydrogenase, D-1-amino-2-propanol dehydrogenase, D-1-amino-2-propanol:NAD+ oxidoreductase, D-2,3-BD dehydrogenase, D-aminopropanol dehydrogenase, dehydrogenase, D-aminopropanol, dehydrogenase, D-butanediol, DHAD, diacetyl reductase (acetoin), EC 1.1.1.74, GDH, GldA, meso-2,3-butanediol dehydrogenase, meso-BDH, MF996569, More, NAD(H)-dependent 2,3-butanediol dehydrogenase, NADH-dependent 2,3-butanediol dehydrogenase, PA4153, PB24_3312, R,R-2,3-butanediol dehydrogenase/meso-2,3-butanediol dehydrogenase/diacetyl reductase, R,R-BD-DH, R,R-BDH, R-selective 2,3-butanediol dehydrogenase, SLAC
BRENDA pathways: acetoin degradation; ethanol fermentation; propanol degradation
KEGG pathways: Biosynthesis of secondary metabolites; Butanoate metabolism; Fatty acid degradation; Glycolysis / Gluconeogenesis; Microbial metabolism in diverse environments; Pyruvate metabolism
MetaCyc pathways: (R,R)-butanediol biosynthesis; (R,R)-butanediol degradation; (S,S)-butanediol biosynthesis; (S,S)-butanediol degradation; acetaldehyde biosynthesis I; acetone degradation I (to methylglyoxal); acetone degradation II (to acetoacetate); acetone degradation III (to propane-1,2-diol); acetylene degradation (anaerobic); ethanol degradation I; ethanol degradation II; ethanolamine utilization; heterolactic fermentation; isopropanol biosynthesis (engineered); meso-butanediol biosynthesis I; meso-butanediol biosynthesis II; mixed acid fermentation; propane degradation I; propane degradation II; pyruvate fermentation to (R)-acetoin I; pyruvate fermentation to (S)-acetoin; pyruvate fermentation to ethanol I; pyruvate fermentation to ethanol II; pyruvate fermentation to ethanol III; superpathway of fermentation (Chlamydomonas reinhardtii)
Protein:
- Bacillus sp. (in: Bacteria), Brevibacillus sp., Enterobacter sp., Micrococcus sp., Pseudomonas sp., Paracoccus denitrificans, Aeromonas hydrophila, Bacillus subtilis, Gluconobacter oxydans, Paenibacillus polymyxa, Saccharomyces cerevisiae, Pyrococcus furiosus, Klebsiella oxytoca, Klebsiella oxytoca ME-303, Mycolicibacterium gilvum, Mycolicibacterium smegmatis, Mycolicibacterium vanbaalenii, Weizmannia coagulans, Weizmannia coagulans 2-6, Corynebacterium glutamicum, Corynebacterium glutamicum ATCC 13032, Bacillus subtilis WN1038, Bacillus licheniformis, Bacillus licheniformis MW3, Klebsiella pneumoniae, Klebsiella pneumoniae ATCC 25955, Bacillus subtilis 168, Serratia marcescens, Serratia marcescens MG1, Haloarcula marismortui, Corynebacterium crenatum, Corynebacterium crenatum SYPA5-5, Saccharomyces cerevisiae BY4741, Serratia marcescens H30, Escherichia coli, Escherichia coli BW25113, no activity in Serratia marcescens, Saccharomyces uvarum, Saccharomyces uvarum WY1, Paenibacillus polymyxa DSM 365 [Sadaharu 1983, Nokhal 1986, Höhn-Bentz 1978, Gonzalez 2001, Heidlas 1990, Gonzalez 2000, Marwoto 2002, Machielsen 2006, Ji 2008, Nicholson 2008, Ehsani 2009a, Gonzalez 2010, Takeda 2011, Miao 2013, Rados 2016, de Oliveira 2016, Ge 2016, Cui 2014, Wang 2014, Bai 2015, Kochius 2014, Hao 2014, Zhao 2015, Bae 2016, Zhang 2014]
- further papers [Liang 2017, Subramanian 2020, Li 2017, Schilling 2020]
- 2,3-butanediol dehydrogenase 1 and 2; subsp. lactis D10; Lactococcus lactis [Crow 1990]
- authors suggest systematic name: -glycol:NAD+ oxidoreductase ???; Klebsiella aerogenes [Carballo 1991]
- isolated from artisanal goat's milk cheese; Enterococcus faecium, Enterococcus faecium ET C9 [Cabral 2007]
- isolated from ovine milk; Enterococcus durans, Enterococcus durans Ov 421 [Cabral 2007]
- isolated from soil; Paenibacillus polymyxa, Paenibacillus polymyxa ZJ-9 [Gao 2013]
- A0A075BZ18; Bacillus sp. (in: Bacteria), Bacillus sp. (in: Bacteria) BRC1 [Kang 2015]
- A0A0E4A9D6; Rhodococcus erythropolis, Rhodococcus erythropolis WZ010 [Yu 2015]
- A0A0F6FX23; Bacillus thuringiensis serovar kurstaki, Bacillus thuringiensis serovar kurstaki ACCC 10066 [Gong 2019]
- A0A3Q8GZQ4; Paenibacillus brasilensis, Paenibacillus brasilensis PB24 [Dias 2018]
- A0A7G4NVP1, A0A7G4NVP2 (A0A7G4NVP1: strain Y/YBA_08; A0A7G4NVP2: strain Y/YBA_08); Saccharomyces cerevisiae, Saccharomyces cerevisiae YBA_08 [Kuang 2020]
- BDH1 (P39714); Saccharomyces cerevisiae [Ehsani 2009b]
- bdhA (A0A223LRZ7); Alkalihalobacillus clausii, Alkalihalobacillus clausii DSM 8716T [Muschallik 2020]
- bdhA (O34788); Bacillus subtilis subsp. subtilis, Bacillus subtilis subsp. subtilis 168, Bacillus subtilis, Bacillus subtilis BS168D [Cui 2017, Zhang 2019, Zhang 2017]
- E7EKB8; Paenibacillus polymyxa, Paenibacillus polymyxa ATCC 12321 [Yu 2011]
- F8TEL7; Clostridium autoethanogenum [Koepke 2014, Maddock 2015]
- mbd1 (F1T242) (gene mbd1); Mycobacterium sp. [Takeda 2011]
- PA4153 (Q9HWM8); Pseudomonas aeruginosa, Pseudomonas aeruginosa 1C, Pseudomonas aeruginosa ATCC 15692, Pseudomonas aeruginosa CIP 104116, Pseudomonas aeruginosa DSM 22644, Pseudomonas aeruginosa JCM 14847, Pseudomonas aeruginosa LMG 12228, Pseudomonas aeruginosa PRS 101 [Liu 2018]
- S6FPW0 (Bacillus velezensis); Bacillus amyloliquefaciens, Bacillus amyloliquefaciens UCMB5033 [Yamada 2017]

References:
[Sadaharu 1983] Sadaharu, U.; Masuda, H.; Miroyuhi, M. Stereospecific and electrophoretic natures of bacterial 2,3-butanediol dehydrogenases (1983), J. Ferment. Technol., 61, 467-471.
[Nokhal 1986] Nokhal, T.H.; Schlegel, H.G. Fermentation enzymes in strains of Paracoccus denitrificans (1986), Arch. Microbiol., 145, 197-201.
[Höhn-Bentz 1978] Höhn-Bentz, H.; Radler, F. Bacterial 2,3-butanediol dehydrogenases (1978), Arch. Microbiol., 116, 197-203.
[Gonzalez 2001] Gonzalez, E.; Fernandez, M.R.; Larroy, C.; Pares, X.; Biosca, J.A. Characterization and functional role of Saccharomyces cerevisiae 2,3-butanediol dehydrogenase (2001), Chem. Biol. Interact., 130, 425-434.
[Heidlas 1990] Heidlas, J.; Tressl, R. Purification and characterization of a (R)-2,3-butanediol dehydrogenase from Saccharomyces cerevisiae (1990), Arch. Microbiol., 154, 267-273.
[Crow 1990] Crow, V.L. Properties of 2,3-butanediol dehydrogenase from Lactococcus lactis subsp. lactis in relation to citrate fermentation (1990), Appl. Environ. Microbiol., 56, 1656-1665.
[Carballo 1991] Carballo, J.; Martin, R.; Bernardo, A.; Gonzalez, J. Purification, characterization and some properties of diacetyl(acetoin) reductase from Enterobacter aerogenes (1991), Eur. J. Biochem., 198, 327-332.
[Gonzalez 2000] Gonzalez, E.; Fernandez, M.R.; Larroy, C.; Sola, L.; Pericas, M.A.; Pares, X.; Biosca, J.A. Characterization of a (2R,3R)-2,3-butaendiol dehydrogenase as the Saccharomyces cerevisiae YAL060W gene product (2000), J. Biol. Chem., 275, 35876-35885.
[Marwoto 2002] Marwoto, B.; Nakashimada, Y.; Kakizono, T.; Nishio, N. Enhancement of (R,R)-2,3-butanediol production from xylose by Paenibacillus polymyxa at elevated temperatures (2002), Biotechnol. Lett., 24, 109-114.
[Machielsen 2006] Machielsen, R.; Uria, A.R.; Kengen, S.W.; van der Oost, J. Production and characterization of a thermostable alcohol dehydrogenase that belongs to the aldo-keto reductase uperfamily (2006), Appl. Environ. Microbiol., 72, 233-238.
[Ji 2008] Ji, X.J.; Huang, H.; Li, S.; Du, J.; Lian, M. Enhanced 2,3-butanediol production by altering the mixed acid fermentation pathway in Klebsiella oxytoca (2008), Biotechnol. Lett., 30, 731-734.
[Cabral 2007] Cabral, M.E.; Abeijon Mukdsi, M.C.; Medina de Figueroa, R.B.; Gonzalez, S.N. Citrate metabolism by Enterococcus faecium and Enterococcus durans isolated from goats and ewes milk: influence of glucose and lactose (2007), Can. J. Microbiol., 53, 607-615.
[Nicholson 2008] Nicholson, W.L. The Bacillus subtilis ydjL (bdhA) gene encodes acetoin reductase/2,3-butanediol dehydrogenase (2008), Appl. Environ. Microbiol., 74, 6832-6838.
[Ehsani 2009a] Ehsani, M.; Fernandez, M.R.; Biosca, J.A.; Julien, A.; Dequin, S. Engineering of 2,3-butanediol dehydrogenase to reduce acetoin formation by glycerol-overproducing, low-alcohol Saccharomyces cerevisiae (2009), Appl. Environ. Microbiol., 75, 3196-3205.
[Ehsani 2009b] Ehsani, M.; Fernandez, M.R.; Biosca, J.A.; Dequin, S. Reversal of coenzyme specificity of 2,3-butanediol dehydrogenase from Saccharomyces cerevisae and in vivo functional analysis (2009), Biotechnol. Bioeng., 104, 381-389.
[Gonzalez 2010] Gonzalez, E.; Fernandez, M.R.; Marco, D.; Calam, E.; Sumoy, L.; Pares, X.; Dequin, S.; Biosca, J.A. Role of Saccharomyces cerevisiae oxidoreductases Bdh1p and Ara1p in the metabolism of acetoin and 2,3-butanediol (2010), Appl. Environ. Microbiol., 76, 670-679.
[Yu 2011] Yu, B.; Sun, J.; Bommareddy, R.R.; Song, L.; Zeng, A.P. Novel (2R,3R)-2,3-butanediol dehydrogenase from potential industrial strain Paenibacillus polymyxa ATCC 12321 (2011), Appl. Environ. Microbiol., 77, 4230-4233.
[Takeda 2011] Takeda, M.; Muranushi, T.; Inagaki, S.; Nakao, T.; Motomatsu, S.; Suzuki, I.; Koizumi, J. Identification and characterization of a mycobacterial (2R,3R)-2,3-butanediol dehydrogenase (2011), Biosci. Biotechnol. Biochem., 75, 2384-2389.
[Gao 2013] Gao, J.; Yang, H.H.; Feng, X.H.; Li, S.; Xu, H. A 2,3-butanediol dehydrogenase from Paenibacillus polymyxa ZJ-9 for mainly producing R,R-2,3-butanediol: purification, characterization and cloning (2013), J. Basic Microbiol., 53, 733-741.
[Miao 2013] Miao, X.; Huang, X.; Zhang, G.; Zhao, X.; Zhu, X.; Dong, H. Crystallization and preliminary X-ray study of a (2R,3R)-2,3-butanediol dehydrogenase from Bacillus coagulans 2-6 (2013), Acta Crystallogr. Sect. F, 69, 1140-1142.
[Koepke 2014] Koepke, M.; Gerth, M.L.; Maddock, D.J.; Mueller, A.P.; Liew, F.; Simpson, S.D.; Patrick, W.M. Reconstruction of an acetogenic 2,3-butanediol pathway involving a novel NADPH-dependent primary-secondary alcohol dehydrogenase (2014), Appl. Environ. Microbiol., 80, 3394-3403.
[Rados 2016] Rados, D.; Turner, D.L.; Catarino, T.; Hoffart, E.; Neves, A.R.; Eikmanns, B.J.; Blombach, B.; Santos, H. Stereospecificity of Corynebacterium glutamicum 2,3-butanediol dehydrogenase and implications for the stereochemical purity of bioproduced 2,3-butanediol (2016), Appl. Microbiol. Biotechnol., 100, 10573-10583.
[de Oliveira 2016] de Oliveira, R.R.; Nicholson, W.L. Synthetic operon for (R,R)-2,3-butanediol production in Bacillus subtilis and Escherichia coli (2016), Appl. Microbiol. Biotechnol., 100, 719-728.
[Kang 2015] Kang, I.Y.; Park, J.M.; Hong, W.K.; Kim, Y.S.; Jung, Y.R.; Kim, S.B.; Heo, S.Y.; Lee, S.M.; Kang, J.Y.; Oh, B.R.; Kim, D.H.; Seo, J.W.; Kim, C.H. Enhanced production of 2,3-butanediol by a genetically engineered Bacillus sp. BRC1 using a hydrolysate of empty palm fruit bunches (2015), Bioprocess Biosyst. Eng., 38, 299-305.
[Ge 2016] Ge, Y.; Li, K.; Li, L.; Gao, C.; Zhang, L.; Ma, C.; Xu, P. Contracted but effective: Production of enantiopure 2,3-butanediol by thermophilic and GRAS: Bacillus licheniformis (2016), Green Chem., 18, 4693-4703.
[Cui 2014] Cui, Y.; Zhou, J.; Gao, L.; Zhu, C.; Jiang, X.; Fu, S.; Gong, H. Utilization of excess NADH in 2,3-butanediol-deficient Klebsiella pneumoniae for 1,3-propanediol production (2014), J. Appl. Microbiol., 117, 690-698.
[Wang 2014] Wang, Y.; Tao, F.; Xu, P. Glycerol dehydrogenase plays a dual role in glycerol metabolism and 2,3-butanediol formation in Klebsiella pneumoniae (2014), J. Biol. Chem., 289, 6080-6090.
[Bai 2015] Bai, F.; Dai, L.; Fan, J.; Truong, N.; Rao, B.; Zhang, L.; Shen, Y. Engineered Serratia marcescens for efficient (3R)-acetoin and (2R,3R)-2,3-butanediol production (2015), J. Ind. Microbiol. Biotechnol., 42, 779-786.
[Kochius 2014] Kochius, S.; Paetzold, M.; Scholz, A.; Merkens, H.; Vogel, A.; Ansorge-Schumacher, M.; Hollmann, F.; Schrader, J.; Holtmann, D. Enantioselective enzymatic synthesis of the alpha-hydroxy ketone (R)-acetoin from meso-2,3-butanediol (2014), J. Mol. Catal. B, 103, 61-66.
[Hao 2014] Hao, W.; Ji, F.; Wang, J.; Zhang, Y.; Wang, T.; Bao, Y. Biochemical characterization of unusual meso-2,3-butanediol dehydrogenase from a strain of Bacillus subtilis (2014), J. Mol. Catal. B, 109, 184-190.
[Zhao 2015] Zhao, X.; Zhang, X.; Rao, Z.; Bao, T.; Li, X.; Xu, M.; Yang, T.; Yang, S. Identification and characterization of a novel 2,3-butanediol dehydrogenase/acetoin reductase from Corynebacterium crenatum SYPA5-5 (2015), Lett. Appl. Microbiol., 61, 573-579.
[Yu 2015] Yu, M.; Huang, M.; Song, Q.; Shao, J.; Ying, X. Characterization of a (2R,3R)-2,3-butanediol dehydrogenase from Rhodococcus erythropolis WZ010 (2015), Molecules, 20, 7156-7173.
[Maddock 2015] Maddock, D.J.; Patrick, W.M.; Gerth, M.L. Substitutions at the cofactor phosphate-binding site of a clostridial alcohol dehydrogenase lead to unexpected changes in substrate specificity (2015), Protein Eng. Des. Sel., 28, 251-258.
[Bae 2016] Bae, S.J.; Kim, S.; Hahn, J.S. Efficient production of acetoin in Saccharomyces cerevisiae by disruption of 2,3-butanediol dehydrogenase and expression of NADH oxidase (2016), Sci. Rep., 6, 27667.
[Zhang 2014] Zhang, L.; Xu, Q.; Peng, X.; Xu, B.; Wu, Y.; Yang, Y.; Sun, S.; Hu, K.; Shen, Y. Cloning, expression and characterization of glycerol dehydrogenase involved in 2,3-butanediol formation in Serratia marcescens H30 (2014), J. Ind. Microbiol. Biotechnol., 41, 1319-1327.
[Liang 2017] Liang, K.; Shen, C.R. Selection of an endogenous 2,3-butanediol pathway in Escherichia coli by fermentative redox balance (2017), Metab. Eng., 39, 181-191.
[Liu 2018] Liu, Q.; Liu, Y.; Kang, Z.; Xiao, D.; Gao, C.; Xu, P.; Ma, C. 2,3-Butanediol catabolism in Pseudomonas aeruginosa PAO1 (2018), Environ. Microbiol., 20, 3927-3940 .
[Dias 2018] Dias, B.D.C.; Lima, M.E.D.N.V.; Vollu, R.E.; da Mota, F.F.; da Silva, A.J.R.; de Castro, A.M.; Freire, D.M.G.; Seldin, L. 2,3-Butanediol production by the non-pathogenic bacterium Paenibacillus brasilensis (2018), Appl. Microbiol. Biotechnol., 102, 8773-8782 .
[Kuang 2020] Kuang, X.; Ouyang, Y.; Guo, Y.; Li, Q.; Wang, H.; Abrha, G.T.; Ayepa, E.; Gu, Y.; Li, X.; Chen, Q.; Ma, M. New insights into two yeast BDHs from the PDH subfamily as aldehyde reductases in context of detoxification of lignocellulosic aldehyde inhibitors (2020), Appl. Microbiol. Biotechnol., 104, 6679-6692 .
[Gong 2019] Gong, F.; Liu, Q.; Tan, H.; Li, T.; Tan, C.; Yin, H. Cloning, expression and characterization of a novel (2R,3R) -2,3-butanediol dehydrogenase from Bacillus thuringiensis (2019), Biocatal. Agricult. Biotechnol., 22, 10137 .
[Yamada 2017] Yamada, R.; Wakita, K.; Mitsui, R.; Nishikawa, R.; Ogino, H. Efficient production of 2,3-butanediol by recombinant Saccharomyces cerevisiae through modulation of gene expression by cocktail delta-integration (2017), Biores. Technol., 245, 1558-1566 .
[Subramanian 2020] Subramanian, V.; Lunin, V.V.; Farmer, S.J.; Alahuhta, M.; Moore, K.T.; Ho, A.; Chaudhari, Y.B.; Zhang, M.; Himmel, M.E.; Decker, S.R. Phylogenetics-based identification and characterization of a superior 2,3-butanediol dehydrogenase for Zymomonas mobilis expression (2020), Biotechnol. Biofuels, 13, 186 .
[Cui 2017] Cui, Z.; Zhang, J.; Fan, X.; Zheng, G.; Chang, H.; Wei, W. Highly efficient bioreduction of 2-hydroxyacetophenone to (S)- and (R)-1-phenyl-1,2-ethanediol by two substrate tolerance carbonyl reductases with cofactor regeneration (2017), J. Biotechnol., 243, 1-9 .
[Li 2017] Li, P.; Guo, X.; Shi, T.; Hu, Z.; Chen, Y.; Du, L.; Xiao, D. Reducing diacetyl production of wine by overexpressing BDH1 and BDH2 in Saccharomyces uvarum (2017), J. Ind. Microbiol. Biotechnol., 44, 1541-1550 .
[Schilling 2020] Schilling, C.; Ciccone, R.; Sieber, V.; Schmid, J. Engineering of the 2,3-butanediol pathway of Paenibacillus polymyxa DSM 365 (2020), Metab. Eng., 61, 381-388 .
[Zhang 2019] Zhang, X.; Han, R.; Bao, T.; Zhao, X.; Li, X.; Zhu, M.; Yang, T.; Xu, M.; Shao, M.; Zhao, Y.; Rao, Z. Synthetic engineering of Corynebacterium crenatum to selectively produce acetoin or 2,3-butanediol by one step bioconversion method (2019), Microb. Cell Fact., 18, 128 .
[Zhang 2017] Zhang, J.; Zhao, X.; Zhang, J.; Zhao, C.; Liu, J.; Tian, Y.; Yang, L. Effect of deletion of 2,3-butanediol dehydrogenase gene (bdhA) on acetoin production of Bacillus subtilis (2017), Prep. Biochem. Biotechnol., 47, 761-767 .
[Muschallik 2020] Muschallik, L.; Molinnus, D.; Jablonski, M.; Kipp, C.; Bongaerts, J.; Pohl, M.; Wagner, T.; Schoening, M.; Selmer, T.; Siegert, P. Synthesis of alpha-hydroxy ketones and vicinal (R,R)-diols by Bacillus clausii DSM 8716T butanediol dehydrogenase (2020), RSC Adv., 10, 12206-12216 .